1,3-dichloro-1-propene
Homo sapiens, Comparative Toxicogenomics Database, MeSH C023891

1,3-dichloro-1-propene results in increased expression of protein:
- ALB (PMID 2015207)

1,3-dichloro-1-propene results in increased secretion of protein:
- CXCL8 (PMID 37863466)

Effects on cell and tissue processes:
- 1,3-dichloro-1-propene results in increased positive regulation of apoptotic process, in Nasal Mucosa (PMID 37863466)
- 1,3-dichloro-1-propene results in increased positive regulation of necrotic cell death, in Nasal Mucosa (PMID 37863466)
